# Potassium aspartate and magnesium aspartate (JAN/USAN)
KEGG drug D04952
Also called: Aspara (TN)

## Properties
Component: L-Aspartate potassium, Magnesium L-aspartate

## Efficacy
Supplement (potassium, magnesium)

## Classification
Therapeutic category of drugs in Japan > 3  Agents affecting metabolism > 32  Nutrients, tonics > 322  Mineral preparations > 3229  Others
Classification of Japanese OTC drugs > Agents for ophthalmologic use > 62 General eye drops

## Comment
Therapeutic category: 3229
Product: D04952<JP>

## Cross-references
CAS: 14842-81-0
PubChem: 17398228
